mmu-miR-466o-5p
Mus musculus, miRTarBase

Content: experimentally tested microRNA to target interactions; genes are those of the organism named

Weak evidence from HITS-CLIP, PMID 19536157 (1):
Alkbh1

Weak evidence from HITS-CLIP, PMID 21258322 (3):
Fam107a Kcnj16 Mpg

Weak evidence from HITS-CLIP, PMID 23142080 (5):
- Cysltr1 (cysteinyl leukotriene receptor 1)
- Frmd4a (FERM domain containing 4A)
- B2m (beta-2 microglobulin)
- Pdzd2 (PDZ domain containing 2)
- Calcr (calcitonin receptor)

Weak evidence from HITS-CLIP, PMID 23597149 (2):
Mocs1 Nsun3

Weak evidence from HITS-CLIP, PMID 25083871 (3):
- Adpgk (ADP-dependent glucokinase)
- Calcoco1 (calcium binding and coiled coil domain 1)
- Gfpt1 (glutamine fructose-6-phosphate transaminase 1)
